MNXR171835: (S)-8-oxocitronellyl enol:NAD+ oxidoreductase

Reaction: NADH + (6E)-8-oxogeranial + H(+) = (S)-8-oxocitronellyl enol + NAD(+)
Mass and charge balanced.
EC numbers: 1.3.1.122 ((S)-8-oxocitronellyl enol synthase)

The same reaction in each source database:
- KEGG R12517 ((S)-8-oxocitronellyl enol:NAD+ oxidoreductase): (6E)-8-Oxogeranial + NADH + H+ <=> (S)-8-Oxocitronellyl enol + NAD+
- Rhea 62596: (S)-8-oxocitronellyl enol + NAD(+) = (6E)-8-oxogeranial + NADH + H(+)
